4-aminobenzhydrazide
Homo sapiens, Comparative Toxicogenomics Database, MeSH C034343

4-aminobenzhydrazide results in decreased activity of protein:
- MPO (PMID 23994743)

Interactions in context:
- 4-aminobenzhydrazide inhibits the reaction [hydroxyhydroquinone results in decreased expression of ANKRD19P mRNA] (PMID 24530881)
- 4-aminobenzhydrazide inhibits the reaction [hydroxyhydroquinone results in increased expression of ATF3 mRNA] (PMID 24530881)
- 4-aminobenzhydrazide inhibits the reaction [hydroxyhydroquinone results in increased expression of BCL3 mRNA] (PMID 24530881)
- 4-aminobenzhydrazide inhibits the reaction [hydroxyhydroquinone results in increased expression of BIRC3 mRNA] (PMID 24530881)
- 4-aminobenzhydrazide inhibits the reaction [hydroxyhydroquinone results in increased expression of CCL4 mRNA] (PMID 24530881)
- 4-aminobenzhydrazide inhibits the reaction [hydroxyhydroquinone results in increased expression of CHAC1 mRNA] (PMID 24530881)
- 4-aminobenzhydrazide inhibits the reaction [hydroxyhydroquinone results in increased expression of CXCL2 mRNA] (PMID 24530881)
- 4-aminobenzhydrazide inhibits the reaction [hydroxyhydroquinone results in increased expression of CXCL3 mRNA] (PMID 24530881)
- 4-aminobenzhydrazide inhibits the reaction [hydroxyhydroquinone results in increased expression of CXCL8 mRNA] (PMID 24530881)
- 4-aminobenzhydrazide inhibits the reaction [hydroxyhydroquinone results in increased expression of DDIT4 mRNA] (PMID 24530881)
- 4-aminobenzhydrazide inhibits the reaction [hydroxyhydroquinone results in decreased expression of DGAT2 mRNA] (PMID 24530881)
- 4-aminobenzhydrazide inhibits the reaction [hydroxyhydroquinone results in increased expression of EGR1 mRNA] (PMID 24530881)
- 4-aminobenzhydrazide inhibits the reaction [hydroxyhydroquinone results in decreased expression of ENG mRNA] (PMID 24530881)
- 4-aminobenzhydrazide inhibits the reaction [hydroxyhydroquinone results in increased expression of HMOX1 mRNA] (PMID 24530881)
- 4-aminobenzhydrazide inhibits the reaction [hydroxyhydroquinone results in increased expression of JUN mRNA] (PMID 24530881)
- 4-aminobenzhydrazide inhibits the reaction [hydroxyhydroquinone results in increased expression of KLF2 mRNA] (PMID 24530881)
- 4-aminobenzhydrazide inhibits the reaction [hydroxyhydroquinone results in increased expression of KLHDC7B mRNA] (PMID 24530881)
- 4-aminobenzhydrazide inhibits the reaction [hydroxyhydroquinone results in decreased expression of LINGO3 mRNA] (PMID 24530881)
- 4-aminobenzhydrazide inhibits the reaction [MPO protein results in increased chemical synthesis of Hypochlorous Acid] (PMID 7772042)
- 4-aminobenzhydrazide inhibits the reaction [MPO protein results in increased oxidation of 3,3',5,5'-tetramethylbenzidine] (PMID 7772042)
- 4-aminobenzhydrazide inhibits the reaction [MPO protein results in increased oxidation of dibromoacetonitrile] (PMID 25614581)
- 4-aminobenzhydrazide inhibits the reaction [[MPO protein results in increased oxidation of dibromoacetonitrile] which results in increased chemical synthesis of Cyanides] (PMID 25614581)
- [4-aminobenzhydrazide results in decreased activity of MPO protein] which affects the susceptibility to 7-hydroxycoumarin (PMID 23994743)
- 4-aminobenzhydrazide inhibits the reaction [hydroxyhydroquinone results in decreased expression of NANOS1 mRNA] (PMID 24530881)
- 4-aminobenzhydrazide inhibits the reaction [hydroxyhydroquinone results in decreased expression of NANP mRNA] (PMID 24530881)
- 4-aminobenzhydrazide inhibits the reaction [hydroxyhydroquinone results in increased expression of NFKBIA mRNA] (PMID 24530881)
- 4-aminobenzhydrazide inhibits the reaction [hydroxyhydroquinone results in decreased expression of PDE11A mRNA] (PMID 24530881)
- 4-aminobenzhydrazide inhibits the reaction [hydroxyhydroquinone results in decreased expression of POLR1G mRNA] (PMID 24530881)
- 4-aminobenzhydrazide inhibits the reaction [hydroxyhydroquinone results in decreased expression of PRDM12 mRNA] (PMID 24530881)
- 4-aminobenzhydrazide inhibits the reaction [hydroxyhydroquinone results in decreased expression of PRTN3 mRNA] (PMID 24530881)
- 4-aminobenzhydrazide inhibits the reaction [hydroxyhydroquinone results in decreased expression of PTPN3 mRNA] (PMID 24530881)
- 4-aminobenzhydrazide inhibits the reaction [hydroxyhydroquinone results in increased expression of RELB mRNA] (PMID 24530881)
- 4-aminobenzhydrazide inhibits the reaction [hydroxyhydroquinone results in decreased expression of RILP mRNA] (PMID 24530881)
- 4-aminobenzhydrazide inhibits the reaction [hydroxyhydroquinone results in decreased expression of RTN4R mRNA] (PMID 24530881)
- 4-aminobenzhydrazide inhibits the reaction [hydroxyhydroquinone results in decreased expression of SCIMP mRNA] (PMID 24530881)
- 4-aminobenzhydrazide inhibits the reaction [hydroxyhydroquinone results in increased expression of SESN2 mRNA] (PMID 24530881)
- 4-aminobenzhydrazide inhibits the reaction [hydroxyhydroquinone results in decreased expression of STEAP3 mRNA] (PMID 24530881)
- 4-aminobenzhydrazide inhibits the reaction [hydroxyhydroquinone results in decreased expression of TLR9 mRNA] (PMID 24530881)
- 4-aminobenzhydrazide inhibits the reaction [hydroxyhydroquinone results in increased expression of TNFAIP6 mRNA] (PMID 24530881)
- 4-aminobenzhydrazide inhibits the reaction [hydroxyhydroquinone results in decreased expression of TNFRSF8 mRNA] (PMID 24530881)
- 4-aminobenzhydrazide inhibits the reaction [hydroxyhydroquinone results in decreased expression of TTTY13 mRNA] (PMID 24530881)
- 4-aminobenzhydrazide inhibits the reaction [hydroxyhydroquinone results in decreased expression of ZBTB42 mRNA] (PMID 24530881)

Effects on cell and tissue processes:
- 4-aminobenzhydrazide inhibits the reaction [hydroxyhydroquinone results in increased apoptotic process], in HL-60 Cells (PMID 24530881)
- 4-aminobenzhydrazide inhibits the reaction [Tetradecanoylphorbol Acetate results in increased hypochlorous acid biosynthetic process], in Neutrophils, Cells, Cultured (PMID 7772042)
- 4-aminobenzhydrazide inhibits the reaction [Zymosan results in increased hypochlorous acid biosynthetic process], in Neutrophils, Cells, Cultured (PMID 7772042)
- 4-aminobenzhydrazide inhibits the reaction [Aminoglutethimide results in increased positive regulation of apoptotic process], in HL-60 Cells (PMID 26102013)
- 4-aminobenzhydrazide inhibits the reaction [Hydrogen Peroxide results in increased positive regulation of cell death], in HL-60 Cells (PMID 26102013)
- 4-aminobenzhydrazide inhibits the reaction [Aminoglutethimide results in increased positive regulation of necrotic cell death], in HL-60 Cells (PMID 26102013)
